Pathway figure: Multivalency and conditional regulation at the cell surface
Paper: Density-dependent Lectin–Glycan Interactions as a Paradigm for Conditional Regulation by Posttranslational Modifications. James W. Dennis, et al. Mol Cell Proteomics. 2013 Apr;12(4):913-920. PMC3617338, F1
Automatic matches of the figure's words to Mus musculus gene names (unchecked): Mgat1, Mgat2, Mgat5

Caption: Multivalency and conditional regulation at the cell surface. At the cell surface, lectins bind glycan epitopes and cross-link glycoprotein receptors, altering receptor dynamics and interactions, such as reducing loss to endocytosis. Oligosaccharyltransferase recognizes NXS/T motifs in newly synthesized proteins in the endoplasmic reticulum (ER) and transfers the pre-assembled glycan from Glc3Man9GlcNAc2-pp-dolichol to the Asn. The chaperones calnexin and calreticulin bind N-glycans and promote protein folding. Glycoproteins traffic through the Golgi, where exposure to branching and extension enzymes in the medial- and trans-Golgi is dependent on multiple factors, including protein synthesis rates and the sugar-nucleotide supply. The reaction kinetics for the branching enzymes Mgat1, Mgat2, Mgat4, and Mgat5 differ as indicated by the Kms for UDP-GlcNAc “D” and glycoprotein acceptor “A.” The enzyme kinetics are tuned for pathway ultrasensitivity to UDP-GlcNAc and sensitivity to the concentration of glycoprotein substrates passing through the Golgi (protein synthesis rates). The epitopes are completed in the trans-Golgi, where efficient substitution with galactose generates the LacNAc epitope. Further extension with fucose, sialic acid, and LacNAc can modify affinities for galectins and generate epitopes for other lectins.
